Transcription factor: E2F4 (E2F transcription factor 4) (part 6 of 6)
Species: Homo sapiens
Database: OmniPath curated transcription factor targets

Targets, with the resources that list them, continued:
- EPHA4: DoRothEA, HTRIdb, PAZAR; PMID 17531812
- CCDC181: HTRIdb; PMID 17531812
- SLC27A4: ARACNe-GTEx, DoRothEA, HTRIdb, PAZAR; PMID 17531812
- GPN1: HTRIdb; PMID 17531812
- GKAP1: HTRIdb; PMID 17531812
- CCDC136: DoRothEA, HTRIdb, PAZAR; PMID 17531812
- DAZ1 (deleted in azoospermia 1): HTRIdb; PMID 17531812
- CDKL5: HTRIdb; PMID 17531812
- ABITRAM: HTRIdb; PMID 17531812
- USP37: HTRIdb; PMID 17531812
- CHTOP: HTRIdb; PMID 17531812
- KRT7 (keratin 7): HTRIdb; PMID 17531812
- BCAR1: ARACNe-GTEx, DoRothEA, HTRIdb, PAZAR; PMID 17531812
- METTL1: HTRIdb; PMID 17531812
- NUP107: DoRothEA, HTRIdb, PAZAR; PMID 17531812
- CTDSPL2: DoRothEA, ENCODE-proximal, HTRIdb, PAZAR, ReMap; PMID 17531812
- ANKRD17: DoRothEA, HTRIdb, PAZAR; PMID 17531812
- CTIF: HTRIdb; PMID 17531812
- LIMK2: DoRothEA, HTRIdb, PAZAR; PMID 17531812
- SPINK1: HTRIdb; PMID 17531812
- RUNX3: DoRothEA, PAZAR; PMID 21247883
- IQCB1: DoRothEA, HTRIdb, PAZAR; PMID 17531812
- MCTP1: HTRIdb; PMID 17531812
- GRK2: DoRothEA, HTRIdb, PAZAR; PMID 17531812
- EFHD2: ARACNe-GTEx, DoRothEA, HOCOMOCO, HTRIdb, JASPAR, PAZAR; PMID 17531812, 21247883
- ING5: DoRothEA, HTRIdb, PAZAR, ReMap; PMID 17531812
- NLRP6: DoRothEA, HTRIdb, PAZAR; PMID 17531812
- LIMS2 (LIM zinc finger domain containing 2): HTRIdb; PMID 17531812
- CENPU: DoRothEA, ENCODE-proximal, PAZAR, ReMap
- TSGA13: HTRIdb; PMID 17531812
- PRDM2: DoRothEA, PAZAR; PMID 21247883
- DPYSL2: DoRothEA, HTRIdb, PAZAR; PMID 17531812
- SOX8 (SRY-box transcription factor 8): HTRIdb; PMID 17531812
- TP53INP2 (tumor protein p53 inducible nuclear protein 2): HTRIdb; PMID 17531812
- CSTF1: DoRothEA, HTRIdb, RegNetwork, TRED; PMID 17531812
- NOL9: ARACNe-GTEx, DoRothEA, PAZAR; PMID 21247883
- ARFGEF2: HTRIdb; PMID 17531812
- FANCL: DoRothEA, ENCODE-proximal, PAZAR
- TYMSOS: DoRothEA, HTRIdb, ReMap; PMID 17531812
- PUSL1: ARACNe-GTEx, DoRothEA, JASPAR, PAZAR; PMID 21247883
- RSRP1: DoRothEA, PAZAR; PMID 21247883
- RACGAP1: DoRothEA, HTRIdb, PAZAR, ReMap; PMID 17531812
- LAMA2: HTRIdb; PMID 17531812
- TIGD5: HTRIdb; PMID 17531812
- ARHGEF12: DoRothEA, HTRIdb, PAZAR; PMID 17531812
- ZNF600: HTRIdb; PMID 17531812
- KRT222: HTRIdb; PMID 17531812
- SMOC1: HTRIdb; PMID 17531812
- TTK: CollecTRI, DoRothEA, DoRothEA-A, GEREDB, HTRI, HTRIdb, PAZAR, RegNetwork, TRED, TRRUST; PMID 11799066, 17981789
- CNOT9: ARACNe-GTEx, DoRothEA, HTRIdb, PAZAR, ReMap; PMID 17531812
- ULK2 (unc-51 like autophagy activating kinase 2): DoRothEA, HTRIdb, PAZAR; PMID 17531812
- TFCP2: HTRIdb; PMID 17531812
- ZFPL1: ENCODE-proximal, HTRIdb; PMID 17531812
- NUP133: DoRothEA, HTRIdb, PAZAR; PMID 17531812
- HK3: HTRIdb; PMID 17531812
- EYS: HTRIdb; PMID 17531812
- YTHDF2: DoRothEA, PAZAR; PMID 21247883
- PPEF1: HTRIdb; PMID 17531812
- SNAP29: ENCODE-proximal
- CDADC1: HTRIdb; PMID 17531812
- CENPN: DoRothEA, HTRIdb, PAZAR; PMID 17531812
- H2BC11: CollecTRI, DoRothEA, ENCODE-proximal, HTRI, HTRIdb, PAZAR, ReMap; PMID 11799066
- RAB8A: DoRothEA, ENCODE-proximal, PAZAR
- SGO1: DoRothEA, ENCODE-proximal, HTRIdb, PAZAR, ReMap; PMID 17531812
- UBE3D: DoRothEA, HTRIdb, PAZAR; PMID 17531812
- FAT3: HTRIdb; PMID 17531812
- ODF2: ARACNe-GTEx, DoRothEA, HTRIdb, PAZAR, ReMap; PMID 17531812
- EPPIN: HTRIdb; PMID 17531812
- CORO6: DoRothEA, HTRIdb, PAZAR; PMID 17531812
- PBDC1: HTRIdb; PMID 17531812
- TIAM2: HTRIdb; PMID 17531812
- IGHMBP2: DoRothEA, HTRIdb, PAZAR; PMID 17531812
- CDO1: HTRIdb; PMID 17531812
- DNAAF2: DoRothEA, HTRIdb, PAZAR; PMID 17531812
- USP14: DoRothEA, HTRIdb, PAZAR; PMID 17531812
- MAS1: HTRIdb; PMID 17531812
- AGO3: DoRothEA, PAZAR; PMID 21247883
- USP1: DoRothEA, HTRIdb, PAZAR; PMID 17531812
- WNT3: HTRIdb; PMID 17531812
- RNF20: HTRIdb; PMID 17531812
- SLC10A1: HTRIdb; PMID 17531812
- VPS51: HTRIdb; PMID 17531812
- DAZ2: HTRIdb; PMID 17531812
- ADAM32: HTRIdb; PMID 17531812
- SSR1: DoRothEA, HTRIdb, PAZAR; PMID 17531812
- CRTC3: HTRIdb; PMID 17531812
- CCT5: ARACNe-GTEx, DoRothEA, HTRIdb, PAZAR, ReMap; PMID 17531812
- ASCL3: HTRIdb; PMID 17531812
- ELOVL7: DoRothEA, HTRIdb, PAZAR; PMID 17531812
- FAM185A: HTRIdb; PMID 17531812
- KCTD14: HTRIdb; PMID 17531812
- C12orf60: DoRothEA, HTRIdb, PAZAR; PMID 17531812
- RCL1: DoRothEA, HTRIdb, PAZAR; PMID 17531812
- DGCR8: ENCODE-proximal
- PARK7: CollecTRI, DoRothEA, DoRothEA-A, PAZAR, RegNetwork, TRED; PMID 21247883
- TLN1: DoRothEA, HTRIdb, PAZAR; PMID 17531812
- HAT1: DoRothEA, HTRIdb, PAZAR; PMID 17531812
- SLC38A10: DoRothEA, HTRIdb, PAZAR; PMID 17531812
- OSCP1: DoRothEA, PAZAR; PMID 21247883
- ATAT1: HTRIdb; PMID 17531812
- CHORDC1: DoRothEA, HTRIdb, PAZAR; PMID 17531812
- ATP11AUN: HTRIdb; PMID 17531812
- PIK3CD: DoRothEA, PAZAR; PMID 21247883
- SPIRE2: HTRIdb; PMID 17531812
- DEPDC1: DoRothEA, HTRIdb, PAZAR; PMID 17531812
- EIF4G3: DoRothEA, PAZAR; PMID 21247883
- OR4F4: HTRIdb; PMID 17531812
- LUZP2: HTRIdb; PMID 17531812
- MRPS30: HTRIdb; PMID 17531812
- FAM76A: DoRothEA, PAZAR; PMID 21247883
- PHF19: DoRothEA, ENCODE-proximal, PAZAR
- HES2: DoRothEA, PAZAR; PMID 21247883
- ZNF32: DoRothEA, HTRIdb, PAZAR; PMID 17531812
- PSMB3 (proteasome 20S subunit beta 3): HTRIdb; PMID 17531812
- CNBD1: HTRIdb; PMID 17531812
- NKX3-1: HTRIdb; PMID 17531812
- RNF185: HTRIdb; PMID 17531812
- EEF1AKMT3: HTRIdb; PMID 17531812
- CCHCR1: ENCODE-proximal
- MCM4: DoRothEA, ENCODE-proximal, HTRIdb, PAZAR, ReMap; PMID 17531812
- NUDCD1: HTRIdb; PMID 17531812
- SLITRK3: HTRIdb; PMID 17531812
- CHPT1: DoRothEA, HTRIdb, PAZAR; PMID 17531812
- TBC1D14: HTRIdb; PMID 17531812
- ASIC1: DoRothEA, HTRIdb, PAZAR; PMID 17531812
- NOP58: DoRothEA, HTRIdb, PAZAR; PMID 17531812
- CHEK2: DoRothEA, HTRIdb, PAZAR; PMID 17531812
- EIF3D: DoRothEA, HTRIdb, PAZAR; PMID 17531812
- NR1H2: HTRIdb; PMID 17531812
- IGFBP1: HTRIdb; PMID 17531812
- SLX1B: HTRIdb; PMID 17531812
- ZNF570: HTRIdb; PMID 17531812
- LYPLAL1: ARACNe-GTEx, DoRothEA, HTRIdb, PAZAR; PMID 17531812
- ENC1: HTRIdb; PMID 17531812
- ZNG1A (Zn regulated GTPase metalloprotein activator 1A): HTRIdb; PMID 17531812
- LRRC42: HTRIdb; PMID 17531812
- SKA2 (spindle and kinetochore associated complex subunit 2): CollecTRI, DoRothEA, HTRI, HTRIdb; PMID 11799066
- EVX1: HTRIdb; PMID 17531812
- LIM2 (lens intrinsic membrane protein 2): HTRIdb; PMID 17531812
- PSAT1: HTRIdb; PMID 17531812
- ADAMTS5: HTRIdb; PMID 17531812
- PAQR5: HTRIdb; PMID 17531812
- TTF2: DoRothEA, HTRIdb, PAZAR, ReMap; PMID 17531812
- SLC38A1: DoRothEA, HTRIdb, PAZAR, ReMap; PMID 17531812
- CCM2: ARACNe-GTEx, DoRothEA, HTRIdb, PAZAR; PMID 17531812
- RAG2: HTRIdb; PMID 17531812
- TCERG1: ARACNe-GTEx, DoRothEA, HTRIdb, PAZAR; PMID 17531812
- KCNJ15: HTRIdb; PMID 17531812
- RPL10: DoRothEA, HTRIdb, PAZAR; PMID 17531812
- UNC93B1: DoRothEA, HTRIdb, PAZAR; PMID 17531812
- KCNJ6: HTRIdb; PMID 17531812
- KCNA7: HTRIdb; PMID 17531812
- MIB2: DoRothEA, HOCOMOCO, PAZAR; PMID 21247883
- SAMD4B: DoRothEA, HOCOMOCO, HTRIdb, PAZAR; PMID 17531812
- DPF3: HTRIdb; PMID 17531812
- MDM4: DoRothEA, HTRIdb, PAZAR; PMID 17531812
- DNAH9: HTRIdb; PMID 17531812
- SCIMP: HTRIdb; PMID 17531812
- PPP4R2: HTRIdb; PMID 17531812
- ROPN1: HTRIdb; PMID 17531812
- SFTPA1: HTRIdb; PMID 17531812
- HOXB1: HTRIdb; PMID 17531812
- TRIM11: ARACNe-GTEx, DoRothEA, HTRIdb, PAZAR; PMID 17531812
- WARS2: HTRIdb; PMID 17531812
- CRISP1: HTRIdb; PMID 17531812
- R3HDM4: HTRIdb; PMID 17531812
- EXOSC4: ARACNe-GTEx, DoRothEA, HTRIdb, PAZAR; PMID 17531812
- MAP2K6: HTRIdb; PMID 17531812
- PRKAA1: DoRothEA, HTRIdb, PAZAR; PMID 17531812
- METTL3: CollecTRI, DoRothEA, DoRothEA-A, HTRIdb, PAZAR, RegNetwork, TRED; PMID 17531812
- PLA2G10: HTRIdb; PMID 17531812
- TPX2: DoRothEA, HTRIdb, PAZAR; PMID 17531812
- DNM3: HTRIdb; PMID 17531812
- PLEKHM1: HTRIdb; PMID 17531812
- GNG4: HTRIdb; PMID 17531812
- KIAA0825: HTRIdb; PMID 17531812
- TTC23L: DoRothEA, HTRIdb, PAZAR; PMID 17531812
- PSIP1: DoRothEA, HTRIdb, PAZAR; PMID 17531812
- OR2J2: HTRIdb; PMID 17531812
- MAP7D1: DoRothEA, PAZAR; PMID 21247883
- OR2F1 (olfactory receptor family 2 subfamily F member 1): HTRIdb; PMID 17531812
- ARMH3: HTRIdb; PMID 17531812
- HNRNPH3: DoRothEA, HTRIdb, PAZAR; PMID 17531812
- PPIL6: HTRIdb; PMID 17531812
- FBXL8 (F-box and leucine rich repeat protein 8): HTRIdb; PMID 17531812
- COP1: DoRothEA, HTRIdb, PAZAR; PMID 17531812
- FRY: HTRIdb; PMID 17531812
- CEP85: DoRothEA, JASPAR, PAZAR; PMID 21247883
- ZNF112: HTRIdb; PMID 17531812
- SSH2: HTRIdb; PMID 17531812
- L3MBTL3: DoRothEA, HTRIdb, PAZAR; PMID 17531812
- LRRC57: DoRothEA, HTRIdb, PAZAR; PMID 17531812
- RPUSD2: HTRIdb; PMID 17531812
- DEFB4A: HTRIdb; PMID 17531812
- GNB1: DoRothEA, JASPAR, PAZAR; PMID 21247883
- PLCXD2: HTRIdb; PMID 17531812
- GAGE2C (G antigen 2C): HTRIdb; PMID 17531812
- GPHA2: HTRIdb; PMID 17531812
- RPL30 (ribosomal protein L30): HTRIdb; PMID 17531812
- KCNV2: HTRIdb; PMID 17531812
- ENTPD7: DoRothEA, HTRIdb, PAZAR; PMID 17531812
- LAMB2: HTRIdb; PMID 17531812
- FBP1: HTRIdb; PMID 17531812
- ZCCHC13: HTRIdb; PMID 17531812
- RIOK2: HTRIdb; PMID 17531812
- NUB1: HTRIdb; PMID 17531812
- PGRMC1: CollecTRI, DoRothEA, DoRothEA-A, HTRI, HTRIdb, PAZAR; PMID 11799066
- ALAS1: DoRothEA, HTRIdb, PAZAR; PMID 17531812
- SLC10A6: HTRIdb; PMID 17531812
- ZNF331: DoRothEA, HTRIdb, PAZAR, ReMap; PMID 17531812
- TNFRSF14 (TNF receptor superfamily member 14): DoRothEA, PAZAR; PMID 21247883
- ECM1 (extracellular matrix protein 1): HTRIdb; PMID 17531812
- ATAD2: DoRothEA, ENCODE-proximal, HTRIdb, PAZAR, ReMap; PMID 17531812
- CD96: HTRIdb; PMID 17531812
- UTP3: HTRIdb; PMID 17531812
- AXDND1: HTRIdb; PMID 17531812
- FOXF1: DoRothEA, HTRIdb, PAZAR; PMID 17531812
- CYP1A1: HTRIdb; PMID 17531812
- NIM1K: HTRIdb; PMID 17531812
- FMO3 (flavin containing dimethylaniline monoxygenase 3): HTRIdb; PMID 17531812
- ACO2: HTRIdb; PMID 17531812
- C1orf174: DoRothEA, PAZAR; PMID 21247883
- SLC35F5: DoRothEA, HTRIdb, PAZAR; PMID 17531812
- ERCC4: HTRIdb; PMID 17531812
- RBM14: DoRothEA, HTRIdb, PAZAR; PMID 17531812
- OPRL1: DoRothEA, HTRIdb, PAZAR; PMID 17531812
- ESR1: CollecTRI, ExTRI, HTRIdb, NTNU.Curated; PMID 12789259, 20946668, 17531812
- CYP27B1: ARACNe-GTEx, CollecTRI, DoRothEA, DoRothEA-A, HTRI, HTRIdb, PAZAR; PMID 11799066
- INTS11: DoRothEA, PAZAR; PMID 21247883
- NT5C3A: DoRothEA, HTRIdb, PAZAR; PMID 17531812
- DHX40: DoRothEA, HTRIdb, PAZAR; PMID 17531812
- TLE4: DoRothEA, HTRIdb, PAZAR, ReMap; PMID 17531812
- OTX1: HTRIdb; PMID 17531812
- NUP205: DoRothEA, HTRIdb, PAZAR, ReMap; PMID 17531812
- TMEM201: ARACNe-GTEx, DoRothEA, PAZAR; PMID 21247883
- PDZD11: DoRothEA, ENCODE-proximal, HTRIdb, PAZAR; PMID 17531812
- BRIP1: DoRothEA, HTRIdb, PAZAR, ReMap; PMID 17531812
- BRICD5: HTRIdb; PMID 17531812
- ZSCAN4: HTRIdb; PMID 17531812
- TCIM: HTRIdb; PMID 17531812
- CREBRF: DoRothEA, HTRIdb, PAZAR; PMID 17531812
- DMXL2: DoRothEA, HTRIdb, PAZAR; PMID 17531812
- LAMA5: HTRIdb; PMID 17531812
- CD28: HTRIdb; PMID 17531812
- B3GNT2: HTRIdb; PMID 17531812
- BRIX1: ARACNe-GTEx, DoRothEA, HTRIdb, PAZAR; PMID 17531812
- UBE4B: DoRothEA, PAZAR; PMID 21247883
- NSA2: HTRIdb; PMID 17531812
- TIMELESS: ARACNe-GTEx, DoRothEA, ENCODE-proximal, PAZAR
- MTFR1L: DoRothEA, PAZAR; PMID 21247883
- KIR3DL2: HTRIdb; PMID 17531812
- TNPO1 (transportin 1): DoRothEA, HTRIdb, PAZAR, ReMap; PMID 17531812
- CEP295 (centrosomal protein 295): DoRothEA, ENCODE-proximal, PAZAR
- CHLSN: DoRothEA, HTRIdb, PAZAR; PMID 17531812
- TRIM16: HTRIdb; PMID 17531812
- BCL2L12: ARACNe-GTEx, DoRothEA, HTRIdb, PAZAR, ReMap; PMID 17531812
- PMS2P2: HTRIdb; PMID 17531812
- RFX1 (regulatory factor X1): DoRothEA, HTRIdb, PAZAR; PMID 17531812
- GIN1: DoRothEA, HTRIdb, PAZAR; PMID 17531812
- MYF6 (myogenic factor 6): DoRothEA, HTRIdb, PAZAR; PMID 17531812
- IRF3: DoRothEA, HTRIdb, ReMap; PMID 17531812
- HMGCS2: HTRIdb; PMID 17531812
- SUMO4: HTRIdb; PMID 17531812
- MRPL13: DoRothEA, HTRIdb, PAZAR; PMID 17531812
- MRPL17: ARACNe-GTEx, DoRothEA, HTRIdb, PAZAR; PMID 17531812
- QTRT1: ARACNe-GTEx, DoRothEA, HTRIdb, PAZAR; PMID 17531812
- METTL18 (methyltransferase 18, RPL3 N3(tau)-histidine): DoRothEA, ENCODE-proximal, HTRIdb, ReMap; PMID 17531812
- MACF1: HTRIdb; PMID 17531812
- MTF2: DoRothEA, HTRIdb, PAZAR; PMID 17531812
- FOXC2: HTRIdb; PMID 17531812
- OR7A17 (olfactory receptor family 7 subfamily A member 17): HTRIdb; PMID 17531812
- CPA6: HTRIdb; PMID 17531812
- SEC16B (SEC16 homolog B, endoplasmic reticulum export factor): HTRIdb; PMID 17531812
- CEP350: HTRIdb; PMID 17531812
- RTTN: DoRothEA, ENCODE-proximal, PAZAR, ReMap
- CCDC25: HTRIdb; PMID 17531812
- SAE1 (SUMO1 activating enzyme subunit 1): DoRothEA, HTRIdb, PAZAR, ReMap; PMID 17531812
- OR2J3: HTRIdb; PMID 17531812
- ETS1: HTRIdb; PMID 17531812
- NANP: DoRothEA, HTRIdb, PAZAR; PMID 17531812
- TPM3: DoRothEA, HTRIdb, PAZAR; PMID 17531812
- UBP1: DoRothEA, HTRIdb, PAZAR; PMID 17531812
- GPR18: HTRIdb; PMID 17531812
- NUP43: DoRothEA, HTRIdb, PAZAR; PMID 17531812
- OR6Y1: HTRIdb; PMID 17531812
- ZNF215: DoRothEA, HTRIdb, PAZAR; PMID 17531812
- TRIM4: DoRothEA, HTRIdb, PAZAR; PMID 17531812
- IGSF6: HTRIdb; PMID 17531812
- P2RY11: HTRIdb; PMID 17531812
- OR1E1: HTRIdb; PMID 17531812
- CHST7: DoRothEA, HTRIdb, PAZAR; PMID 17531812
- ICA1L: DoRothEA, HTRIdb, PAZAR; PMID 17531812
- RSBN1: DoRothEA, HTRIdb, PAZAR; PMID 17531812
- COA6: HTRIdb; PMID 17531812
- CHCHD3 (coiled-coil-helix-coiled-coil-helix domain containing 3): DoRothEA, HTRIdb, PAZAR; PMID 17531812
- ASAH1: HTRIdb; PMID 17531812
- ARHGAP42: HTRIdb; PMID 17531812
- CCDC158: HTRIdb; PMID 17531812
- SPATC1L: HTRIdb; PMID 17531812
- DUOX2: CollecTRI, DoRothEA, HTRI, HTRIdb; PMID 11799066
- OR4N4: HTRIdb; PMID 17531812
- LIN9: DoRothEA, HTRIdb, PAZAR; PMID 17531812
- L1TD1: HTRIdb; PMID 17531812
- GPATCH11: DoRothEA, HTRIdb, PAZAR; PMID 17531812
- CCDC122: HTRIdb; PMID 17531812
- ROR1: HTRIdb; PMID 17531812
- EEF1A1: HTRIdb; PMID 17531812
- VSTM4: HTRIdb; PMID 17531812
- BBOF1: DoRothEA, HTRIdb, PAZAR; PMID 17531812
- SND1-IT1: HTRIdb; PMID 17531812
- ZNF684: DoRothEA, HTRIdb, PAZAR; PMID 17531812
- ATP5F1A: HTRIdb; PMID 17531812
- MSH3 (mutS homolog 3): HTRIdb; PMID 17531812
- G0S2 (G0/G1 switch 2): HTRIdb; PMID 17531812
- ARHGEF39: DoRothEA, ENCODE-proximal, HTRIdb, PAZAR, ReMap; PMID 17531812
- FBXO8: HTRIdb; PMID 17531812
- FBXO42: DoRothEA, PAZAR; PMID 21247883
- CSMD3: HTRIdb; PMID 17531812
- DGCR6: HTRIdb; PMID 17531812
- SLC25A27: HTRIdb; PMID 17531812
- HIRIP3: DoRothEA, HTRIdb, PAZAR; PMID 17531812
- EML4: DoRothEA, HTRIdb, PAZAR; PMID 17531812
- NEK2: CollecTRI, DoRothEA, DoRothEA-A, ENCODE-proximal, HTRIdb, PAZAR, RegNetwork, TRED; PMID 17531812
- TAB3: HTRIdb; PMID 17531812
- RYR3: HTRIdb; PMID 17531812
- ZKSCAN2: DoRothEA, ENCODE-distal, PAZAR
- UFD1: ENCODE-proximal
- MPP7: HTRIdb; PMID 17531812
- ZNF569: HTRIdb; PMID 17531812
- MAP3K14: DoRothEA, HTRIdb, PAZAR; PMID 17531812
- HNRNPA2B1: HTRIdb; PMID 17531812
- SNIP1: DoRothEA, ENCODE-proximal, HTRIdb, PAZAR, ReMap; PMID 17531812, 21247883
- RPLP0: DoRothEA, HTRIdb, PAZAR; PMID 17531812
- AOPEP: HTRIdb; PMID 17531812
- ZNF337: DoRothEA, HTRIdb, PAZAR; PMID 17531812
- ELP6: DoRothEA, HTRIdb, PAZAR; PMID 17531812
- BLOC1S1: DoRothEA, HTRIdb, PAZAR; PMID 17531812
- SLC4A8: HTRIdb; PMID 17531812
- PKD1L2: HTRIdb; PMID 17531812
- ZC3H15 (zinc finger CCCH-type containing 15): HTRIdb; PMID 17531812
- TARS3 (threonyl-tRNA synthetase 3): DoRothEA, HTRIdb, PAZAR; PMID 17531812
- SOWAHA: DoRothEA, HTRIdb, PAZAR; PMID 17531812
- HNRNPA3: DoRothEA, HTRIdb, PAZAR; PMID 17531812
- RNF135: DoRothEA, HTRIdb, PAZAR; PMID 17531812
- NBPF15: HTRIdb; PMID 17531812
- RAD54L: DoRothEA, ENCODE-proximal, PAZAR, ReMap, RegNetwork, TRED
- AR: CollecTRI, DoRothEA, TRRUST; PMID 22508987
- WDR35: DoRothEA, HTRIdb, PAZAR; PMID 17531812
- FHIP2A (FHF complex subunit HOOK interacting protein 2A): DoRothEA, HTRIdb, PAZAR; PMID 17531812
- SLC5A10: HTRIdb; PMID 17531812
- FOXN3: DoRothEA, HTRIdb, PAZAR; PMID 17531812
- KDELR3: HTRIdb; PMID 17531812
- CRYBG1: DoRothEA, HTRIdb, PAZAR, ReMap; PMID 17531812
- PIH1D1: DoRothEA, HTRIdb, ReMap; PMID 17531812
- ZBTB18: HTRIdb; PMID 17531812
- CAGE1: HTRIdb; PMID 17531812
- CCDC116: ENCODE-proximal
- ZNF419: DoRothEA, HTRIdb, PAZAR; PMID 17531812
- FBXO30: HTRIdb; PMID 17531812
- IGBP1: HTRIdb; PMID 17531812
- PBK: DoRothEA, ENCODE-proximal, PAZAR, ReMap
- JPH4: HTRIdb; PMID 17531812
- AKR7A2: CollecTRI, DoRothEA, DoRothEA-A, PAZAR, RegNetwork, TRED; PMID 21247883
- RIPPLY2: HTRIdb; PMID 17531812
- KICS2: HTRIdb; PMID 17531812
- RNF7: HTRIdb; PMID 17531812
- KLRB1: HTRIdb; PMID 17531812
- WASH3P: HTRIdb; PMID 17531812
- DCUN1D5: ARACNe-GTEx, DoRothEA, HTRIdb, PAZAR; PMID 17531812
- INCENP: DoRothEA, ENCODE-proximal, PAZAR
- SUCLG1: DoRothEA, HTRIdb, PAZAR; PMID 17531812
- TFDP1: DoRothEA, ENCODE-proximal, PAZAR
- ZNF12 (zinc finger protein 12): HTRIdb; PMID 17531812
- NOL4L: DoRothEA, HTRIdb, JASPAR, ReMap; PMID 17531812
- PRPF3: HTRIdb; PMID 17531812
- CEACAM20: HTRIdb; PMID 17531812
- TMA16: DoRothEA, HTRIdb, PAZAR; PMID 17531812
- ZNF691 (zinc finger protein 691): DoRothEA, HTRIdb, PAZAR; PMID 17531812
- ASB17 (ankyrin repeat and SOCS box containing 17): HTRIdb; PMID 17531812
- RABEP1: HTRIdb; PMID 17531812
- BCL2L11: DoRothEA, HTRIdb, PAZAR, ReMap; PMID 17531812
- FGFR3: ENCODE-distal
- RNF2 (ring finger protein 2): DoRothEA, HOCOMOCO, HTRIdb, JASPAR, PAZAR; PMID 17531812
- AKR1B1: DoRothEA, HTRIdb, PAZAR; PMID 17531812
- NCAPG2: DoRothEA, ENCODE-proximal, HTRIdb, PAZAR; PMID 17531812
- SREK1: DoRothEA, HTRIdb, PAZAR; PMID 17531812
- ZAP70: HTRIdb; PMID 17531812
- ZNF653: DoRothEA, HTRIdb, PAZAR; PMID 17531812
- MAD2L1 (mitotic arrest deficient 2 like 1): CollecTRI, DoRothEA, DoRothEA-A, ENCODE-proximal, HTRIdb, PAZAR, ReMap, RegNetwork, TRED; PMID 17531812
- FABP4: HTRIdb; PMID 17531812
- SLC25A14: CollecTRI, DoRothEA, DoRothEA-A, HTRIdb, PAZAR, RegNetwork, TRED; PMID 17531812
- ARL6IP6: DoRothEA, HTRIdb, PAZAR; PMID 17531812
- ZNF701: DoRothEA, HTRIdb, PAZAR; PMID 17531812
- POLE2 (DNA polymerase epsilon 2, accessory subunit): CollecTRI, DoRothEA, DoRothEA-A, HTRIdb, PAZAR, RegNetwork, TRED; PMID 17531812
- ERCC1: ARACNe-GTEx, DoRothEA, HTRIdb, ReMap; PMID 17531812
- SP1: CollecTRI, DoRothEA, DoRothEA-A, HTRIdb, PAZAR, RegNetwork, TRED; PMID 17531812
- CD163: HTRIdb; PMID 17531812
- VPS11: DoRothEA, HTRIdb, PAZAR; PMID 17531812
- USP48: DoRothEA, PAZAR; PMID 21247883
- SLC16A6: DoRothEA, HTRIdb, PAZAR; PMID 17531812
- TAS2R16: HTRIdb; PMID 17531812
- MIS12: DoRothEA, HTRIdb, JASPAR, ReMap; PMID 17531812
- CCDC77: DoRothEA, HTRIdb, PAZAR; PMID 17531812
- ACTMAP: HTRIdb; PMID 17531812
- ZNF560: HTRIdb; PMID 17531812
- MEX3C: DoRothEA, HOCOMOCO, HTRIdb, PAZAR; PMID 17531812
- SFN: DoRothEA, PAZAR; PMID 21247883
- CIP2A: DoRothEA, HTRIdb, PAZAR; PMID 17531812
- RTN4RL1: HTRIdb; PMID 17531812
- ZNF682: HTRIdb; PMID 17531812
- UBL7: DoRothEA, HTRIdb, PAZAR; PMID 17531812
- NUDT1: HTRIdb; PMID 17531812
- TNFRSF18: DoRothEA, PAZAR; PMID 21247883
- DIRAS2: HTRIdb; PMID 17531812
- PRKG1: DoRothEA, HTRIdb, PAZAR; PMID 17531812
- OR14I1: HTRIdb; PMID 17531812
- RLBP1: HTRIdb; PMID 17531812
- PAN2: DoRothEA, HTRIdb, PAZAR; PMID 17531812
- ESRP2: HTRIdb; PMID 17531812
- RBBP5: CollecTRI, DoRothEA, DoRothEA-A, HTRI, HTRIdb, PAZAR; PMID 11799066, 17531812
- DAZ3: HTRIdb; PMID 17531812
- STAU2: HTRIdb; PMID 17531812
- DNAH5: HTRIdb; PMID 17531812
- GNG8: HTRIdb; PMID 17531812
- PPARG: CollecTRI, DoRothEA, ExTRI, GEREDB, NTNU.Curated, SIGNOR, TFactS, TRRUST; PMID 12110166, 15711575, 15895078
- DUSP13B: HTRIdb; PMID 17531812
- ANXA6: DoRothEA, HTRIdb, PAZAR; PMID 17531812
- AIM2: HTRIdb; PMID 17531812
- OIP5: CollecTRI, DoRothEA, ENCODE-proximal, HTRI, HTRIdb, ReMap; PMID 11799066, 17531812
- ARL13B: DoRothEA, HTRIdb, PAZAR; PMID 17531812
- PRUNE2: HTRIdb; PMID 17531812
- REG4: HTRIdb; PMID 17531812
- USP8: HTRIdb; PMID 17531812
- EXOSC9: CollecTRI, DoRothEA, DoRothEA-A, HTRIdb, PAZAR, RegNetwork, TRED; PMID 17531812
- MATR3: DoRothEA, HTRIdb, PAZAR; PMID 17531812
- RAD18: DoRothEA, ENCODE-proximal, HTRIdb, PAZAR; PMID 17531812
- SMIM12: ARACNe-GTEx, DoRothEA, PAZAR; PMID 21247883
- TNFSF18: HTRIdb; PMID 17531812
- CDH11: HTRIdb; PMID 17531812
- PROM1: HTRIdb; PMID 17531812
- SEC22C (SEC22 homolog C, vesicle trafficking protein): DoRothEA, HTRIdb, PAZAR; PMID 17531812
- GPR3: DoRothEA, PAZAR; PMID 21247883
- NSD2 (nuclear receptor binding SET domain protein 2): DoRothEA, ENCODE-proximal, PAZAR, ReMap
- GRHL3: DoRothEA, PAZAR; PMID 21247883
- LRIG1: DoRothEA, HTRIdb, PAZAR; PMID 17531812
- SSU72: ARACNe-GTEx, DoRothEA, PAZAR; PMID 21247883
- CATSPERG: HTRIdb; PMID 17531812
- DLGAP5: DoRothEA, HTRIdb, PAZAR, ReMap; PMID 17531812
- USP53: HTRIdb; PMID 17531812
- HNRNPH2: HTRIdb; PMID 17531812
- AUNIP: DoRothEA, ENCODE-proximal, PAZAR; PMID 21247883
- ARMH1: HTRIdb; PMID 17531812
- TM6SF1 (transmembrane 6 superfamily member 1): DoRothEA, HTRIdb, PAZAR; PMID 17531812
- SLC2A13: CollecTRI, DoRothEA, DoRothEA-A, ORegAnno, PAZAR; PMID 22951020
- PARP1 (poly(ADP-ribose) polymerase 1): DoRothEA, HTRIdb, PAZAR; PMID 17531812
- UGP2 (UDP-glucose pyrophosphorylase 2): DoRothEA, HTRIdb, PAZAR; PMID 17531812
- CCT7: ARACNe-GTEx, DoRothEA, HTRIdb, PAZAR; PMID 17531812
- CAPZA2 (capping actin protein of muscle Z-line subunit alpha 2): DoRothEA, HTRIdb, PAZAR; PMID 17531812
- PSMD2 (proteasome 26S subunit ubiquitin receptor, non-ATPase 2): ARACNe-GTEx, DoRothEA, HTRIdb, PAZAR; PMID 17531812
- LRRN2: HTRIdb; PMID 17531812
- ZMYM2: DoRothEA, HTRIdb, PAZAR; PMID 17531812
- CLIP4: DoRothEA, HTRIdb, PAZAR; PMID 17531812
- P3H4: DoRothEA, HTRIdb, PAZAR; PMID 17531812
- CELF1: DoRothEA, HTRIdb, PAZAR; PMID 17531812
- CDT1 (chromatin licensing and DNA replication factor 1): CollecTRI, DoRothEA, DoRothEA-A, ENCODE-proximal, GEREDB, HTRIdb, PAZAR, ReMap, TFactS; PMID 14990995, 17531812
- ADCY1: HTRIdb; PMID 17531812
- XPO1: DoRothEA, HTRIdb, PAZAR, ReMap; PMID 17531812
- SMC1A: DoRothEA, ENCODE-proximal, HTRIdb, PAZAR, ReMap; PMID 17531812
- XPO6: HTRIdb; PMID 17531812
- QTGAL: DoRothEA, HTRIdb, PAZAR; PMID 17531812
- BOP1: HTRIdb; PMID 17531812
- TM4SF4: HTRIdb; PMID 17531812
- EIF4A2: DoRothEA, HTRIdb, PAZAR; PMID 17531812
- YDJC: ARACNe-GTEx, DoRothEA, ENCODE-proximal, PAZAR
- NCAPG: ENCODE-proximal
- TMEM116: DoRothEA, ENCODE-proximal, PAZAR
- NOL6 (nucleolar protein 6): HTRIdb; PMID 17531812
- LIN54 (lin-54 DREAM MuvB core complex component): CollecTRI, DoRothEA, PAZAR, ReMap, TRRUST; PMID 19725879
- ZNF71: HTRIdb; PMID 17531812
- DACH1: HTRIdb; PMID 17531812
- CUL3: DoRothEA, HTRIdb, PAZAR; PMID 17531812
- LSM5: DoRothEA, HTRIdb, PAZAR; PMID 17531812
- PPP3R2: HTRIdb; PMID 17531812
- PANK2 (pantothenate kinase 2): DoRothEA, HTRIdb, PAZAR; PMID 17531812
- FAM124A: HTRIdb; PMID 17531812
- WFDC11 (WAP four-disulfide core domain 11): HTRIdb; PMID 17531812
